Published model iRS1597: Aminoacyl-tRNA biosynthesis
Organism: Arabidopsis thaliana
21 reactions and 30 genes.
The model file names no subsystems; reactions are grouped by the subsystem or pathway that their identifiers have in BiGG, VMH, KEGG or MetaCyc, so a group may be only a fragment of its pathway.

1. L-Tyrosine:tRNA(Tyr) ligase (AMP-forming)
   ATP + L-Tyrosine + tRNA(Tyr) -> Diphosphate + AMP + H+ + L-Tyrosyl-tRNA(Tyr)  (cytoplasm)
   Genes: AT2G33840 or EMB2768 [AT3G02660]

2. L-Alanine:tRNA(Ala) ligase (AMP-forming)
   ATP + L-Alanine + tRNA(Ala) <-> Diphosphate + AMP + H+ + L-Alanyl-tRNA  (cytoplasm)
   Genes: ALATS [AT1G50200]

3. L-Arginine:tRNA(Arg) ligase (AMP-forming)
   Diphosphate + AMP + H+ + L-Arginyl-tRNA(Arg) <-> ATP + L-Arginine + tRNA(Arg)  (cytoplasm)
   Genes: emb1027 [AT4G26300] and AT1G66530

4. L-Aspartate:tRNAAsp ligase (AMP-forming)
   ATP + L-Aspartate + tRNA(Asn) -> Diphosphate + AMP + H+ + L-Aspartyl-tRNA(Asn)  (cytoplasm)

5. L-Asparagine:tRNA(Asn) ligase (AMP-forming)
   ATP + Diphosphate + AMP + 2 H+ + L-Asparagine + tRNA(Asn) + L-Asparaginyl-tRNA(Asn) ->  (cytoplasm)
   Genes: SYNC3 [AT1G70980] or NS2 [AT3G07420] or SYNC1 [AT5G56680]

6. L-Cysteine:tRNA(Cys) ligase (AMP-forming)
   Diphosphate + AMP + H+ + L-Cysteinyl-tRNA(Cys) -> ATP + L-Cysteine + tRNA(Cys)  (cytoplasm)
   Genes: SYCO ARATH [AT2G31170] and AT3G56300 and AT5G38830

7. Glycine:tRNA(Gly) ligase (AMP-forming)
   ATP + Glycine + tRNA(Gly) -> Diphosphate + AMP + 2 H+ + Glycyl-tRNA(Gly)  (cytoplasm)
   Genes: AT1G29870 or AT1G29880

8. L-Histidine:tRNA(His) ligase (AMP-forming)
   Diphosphate + AMP + 2 H+ + L-Histidyl-tRNA(His) -> ATP + L-Histidine + tRNA(His)  (cytoplasm)
   Genes: AT3G02760 or HRS1 [AT3G46100]

9. L-Isoleucine:tRNA(Ile) ligase (AMP-forming)
   ATP + Diphosphate + AMP + H+ + L-Isoleucine + tRNA(Ile) + L-Isoleucyl-tRNA(Ile) ->  (cytoplasm)
   Genes: AT4G10320

10. L-Phenylalanine:tRNA(Ala) ligase (AMP-forming)
   ATP + L-Phenylalanine + tRNA(Phe) -> Diphosphate + AMP + 2 H+ + L-Phenylalanyl-tRNA(Phe)  (cytoplasm)
   Genes: AT1G72550 or AT3G58140 or AT4G39280

11. L-Proline:tRNA(Pro) ligase (AMP-forming)
   ATP + L-Proline + tRNA(Pro) -> Diphosphate + AMP + H+ + L-Prolyl-tRNA(Pro)  (cytoplasm)
   Genes: OVA6 [AT5G52520]

12. L-Serine:tRNA(Ser) ligase (AMP-forming)
   ATP + L-Serine + tRNA(Ser) -> Diphosphate + AMP + 2 H+ + L-Seryl-tRNA(Ser)  (cytoplasm)
   Genes: AT5G27470

13. L-Threonine:tRNA(Thr) ligase (AMP-forming)
   ATP + L-Threonine + tRNA(Thr) -> Diphosphate + AMP + 2 H+ + L-Threonyl-tRNA(Thr)  (cytoplasm)
   Genes: AT5G26830

14. L-Tryptophan -tRNA(Trp) ligase (AMP-forming)
   ATP + L-Tryptophan + tRNA(Trp) -> Diphosphate + AMP + H+ + L-Tryptophanyl-tRNA(Trp)  (cytoplasm)
   Genes: AT3G04600

15. L-Valine:tRNAVal ligase (AMP-forming)
   ATP + L-Valine + tRNA(Val) -> Diphosphate + AMP + H+ + L-Valyl-tRNA(Val)  (cytoplasm)
   Genes: TWN2 [AT1G14610] or DHAR3 [AT5G16710]

16. L-Aspartate:tRNA(Asp) ligase (AMP-forming)
   ATP + L-Aspartate + tRNA(Asp) -> Diphosphate + AMP + H+ + L-Aspartyl-tRNA(Asp)  (cytoplasm)

17. L-serine:tRNASec ligase (AMP-forming)
   ATP + L-Serine + tRNA(Sec) <-> Diphosphate + AMP + 2 H+ + L-Seryl-tRNA(Sec)  (cytoplasm)
   Genes: AT5G27470

18. L-Glutamate:tRNA(Gln) ligase (AMP-forming)
   ATP + L-Glutamate + H+ + tRNA(Gln) -> Diphosphate + AMP + L-Glutamyl-tRNA(Gln)  (mitochondrion)

19. L-Glutamine:tRNA(Gln) ligase (AMP-forming)
   ATP + L-Glutamine + H+ + tRNA(Gln) -> Diphosphate + AMP + Glutaminyl-tRNA  (cytoplasm)
   Genes: OVA9 [AT1G25350]

20. L-Lysine:tRNALys ligase (AMP-forming)
   ATP + L-Lysine + 3 H+ + tRNA(Lys) -> Diphosphate + AMP + L-Lysyl-tRNA  (cytoplasm)
   Genes: ATKRS-1 [AT3G11710] or OVA5 [AT3G13490]

21. L-Methionine:tRNAMet ligase (AMP-forming)
   ATP + L-Methionine + tRNA(Met) -> Diphosphate + AMP + L-Methionyl-tRNA  (cytoplasm)
   Genes: OVA1 [AT3G55400] or AT4G13780